# ytmQ

Organism: Bacillus subtilis 168
Source: DBTBS 4.1

Genes
Genes Synonyms Direction Genome position Function COG ID
ytmQ
- 3059547..3060188 COG0220R

Operon evidence: Genome analysis
Reference: Lapidus A, et al. (1997), Genbank AF008220

Promoters

No Data

Terminator

Terminator sequence Absolute position Position from stop codon Free energy [kcal/mol] Downstream of
AAAGACAGACTCTGACAGGAGTCTGTTTTTTTTATGGGCC
     >>>>>>>>    <<<<<<<<
3059524..3059543
4..23
-14.2
ytmQ
